Caption: Top: PDI exposure at the vessel injury site contributes to enable the initial step of the extrinsic pathway of blood coagulation, conversion of TF from the functionally inactive to the active form. After vessel injury, PDI can be secreted by activated platelets (P) adhering at the injury site and released from cells of the damaged vessel wall. The exposed PDI might interact with TF expressed by vessel wall cells and TF carrying blood components such as microparticles rapidly recruited to the vessel lesion. In parallel, the exposed PDI can directly contribute to amplify platelet activation. Bottom: Hypothetical molecular mechanism of TF activation by PDI. TF-dependent fibrin formation is low when the Cys186/Cys209 pair of TF is glutathionylated and/or in the free thiol form. Mixed disulfides with glutathione (and other types of linkages) at Cys209 are a constitutive redox form of the protein. PDI can cleave the mixed disulfides of TF when its redox-active cysteines are in the reduced form. This could potentially result in the formation of an unstable PDI-TF intermediate. Through nucleophilic attack by the vicinal free thiol, the intermediate might be disintegrated and be converted into a stable disulfide. The isomerization reaction proposed is thus in principle similar to the PDI-catalyzed isomerization suggested to mediate the correct positioning of protein disulfides in the ER (). After completing the redox exchange, the same PDI molecule can potentially stimulate additional TF molecules, which would amplify TF activation.
Paper: Protein disulfide isomerase acts as an injury response signal that enhances fibrin generation via tissue factor activation. Christoph Reinhardt, et al. J Clin Invest. 2008 Mar 3;118(3):1110-1122. PMC2242616, Figure 9
Pathway figure: Protein disulfide isomerase acts as an injury response signal that enhances fibrin generation via tissue factor activation
